Reaction: O2 + [reduced NADPH-hemoprotein reductase] + Methyl (2E,6E)-farnesoate <-> H2O + Juvenile hormone III + [oxidized NADPH-hemoprotein reductase] (SABIO-RK)

Diploptera punctata: methyl farnesoate epoxidase (EC 1.14.14.127), CYP15A1 (Q6R7M4), Q07994. Source: CYP15A1, the cytochrome P450 that catalyzes epoxidation of methyl farnesoate to juvenile hormone III in cockroach corpora allata (PMID 15024118).
  O2 + Methyl (2E,6E)-farnesoate + [reduced NADPH-hemoprotein reductase] => Juvenile hormone III + H2O + [oxidized NADPH-hemoprotein reductase]; tissue corpus allatum; recombinant; pH 7.7, 30 °C; concentration([reduced NADPH-hemoprotein reductase]) 2e-06 M, concentration(unknown compound) 2e-07 M, Vmax 0.2667 ± 0.05 s^-1, Km(Methyl (2E,6E)-farnesoate) 0.00038 ± 7e-05 M
  Methyl (2E,6E)-farnesoate + [reduced NADPH-hemoprotein reductase] + O2 => H2O + Juvenile hormone III + [oxidized NADPH-hemoprotein reductase]; tissue corpus allatum; recombinant; pH 7.7, 30 °C; Km(Methyl (2E,6E)-farnesoate) 2.6e-05 ± 1.5e-06 M, concentration(unknown compound) 2e-07 M, Vmax 0.03333 ± 0.003333 s^-1, concentration([reduced NADPH-hemoprotein reductase]) 2e-06 M
  [reduced NADPH-hemoprotein reductase] + Methyl (2E,6E)-farnesoate + O2 => [oxidized NADPH-hemoprotein reductase] + H2O + Juvenile hormone III; tissue corpus allatum; inhibited by TH-27
  O2 + Methyl (2E,6E)-farnesoate + [reduced NADPH-hemoprotein reductase] => H2O + [oxidized NADPH-hemoprotein reductase] + Juvenile hormone III; tissue corpus allatum; inhibited by KK-96
  Methyl (2E,6E)-farnesoate + O2 + [reduced NADPH-hemoprotein reductase] => [oxidized NADPH-hemoprotein reductase] + Juvenile hormone III + H2O; tissue corpus allatum; inhibited by KK-71